Characterization and Functional Analysis of 4-Coumarate:CoA Ligase Genes in Mulberry
Characterization and Functional Analysis of 4-Coumarate:CoA Ligase Genes in Mulberry. Chuan-Hong Wang, et al. PLoS One. 2016;11(5):e0155814. PMC4877003, Fig 1

Dashed arrows indicate a branch pathway for lignin biosynthesis emanating from the general phenylpropanoid metabolic pathway, which is also catalyzed by 4CL. The gray arrows indicate the pathways for chalcone and resveratrol biosynthesis.

Automatic matches of the figure's words to Homo sapiens gene names (unchecked): STS, LYST
